Caption: Schematic representation of the immune—gut interactions during GI cancer and how it influences the inflammatory responses. Due to gut dysbiosis, the low level of short chain fatty acids can lead to the activation of inflammatory pathway, the production of cytokines and chemokines and the activation of STAT3 and NF-kB signaling pathways. “Created with BioRender.com”.
Paper: Immunomodulation by Gut Microbiome on Gastrointestinal Cancers: Focusing on Colorectal Cancer. Raghad Khalid AL-Ishaq, et al. Cancers (Basel). 2022 May;14(9):2140. PMC9101278, F3
Pathway figure: Immunomodulation by Gut Microbiome on Gastrointestinal Cancers: Focusing on Colorectal Cancer
